phosphatidylethanolamine biosynthesis I

Organism: Mus musculus
Source: MouseCyc (gene list; steps from MetaCyc)

Identifier: PWY-5669
Pathway class: Phosphatidylethanolamine Biosynthesis; Phosphatidylserine Biosynthesis
Part of: superpathway of phospholipid biosynthesis II (plants); superpathway of phospholipid biosynthesis III (E. coli); cardiolipin and phosphatidylethanolamine biosynthesis (Xanthomonas); superpathway of cardiolipin biosynthesis (bacteria)
Linked pathways: glycerone phosphate -> glycolysis I (from glucose 6-phosphate); a CDP-diacylglycerol -> CDP-diacylglycerol biosynthesis I
Expected taxonomic range: Viridiplantae; Fungi; Bacteria

Reaction steps:
1. a CDP-diacylglycerol + L-serine => CMP + a phosphatidylserine + H+ (EC 2.7.8.8; PHOSPHASERSYN-RXN)
2. a phosphatidylserine + H+ => a phosphatidylethanolamine + CO2 (EC 4.1.1.65; PHOSPHASERDECARB-RXN)

Genes (5): Ptdss2, Ptdss1, Pisd, Pisd-ps3, Pisd-ps2
